Acyl carrier protein, mitochondrial (gene NDUFAB1, UniProt P52505, BMDBP01088)

Organism: Bos taurus
Type: enzyme
General function: Lipid transport and metabolism
Specific function: Carrier of the growing fatty acid chain in fatty acid biosynthesis (PubMed:1907568). Accessory and non-catalytic subunit of the mitochondrial membrane respiratory chain NADH dehydrogenase (Complex I), which functions in the transfer of electrons from NADH to the respiratory chain (PubMed:1907568, PubMed:10852722, PubMed:18721790).

Associated metabolites:
Pantetheine 4'-phosphate; Pantetheine